MNXR187826: diapolycopene oxygenase

Reaction: 2 a reduced two electron carrier (MNXM36) + 2 O2 (MNXM735438) + all-trans-4,4'-diapolycopen-4-al (MNXM745537) = all-trans-4,4'-diapolycopene-4,4'-dial (MNXM4352) + 2 Acceptor (MNXM8975) + 3 H2O (WATER)
Not balanced or not checked.
Compounds:
- a reduced two electron carrier (MNXM36; metacycM:Donor-H2), H4*, charge 0, SMILES [H][*]([H])([H])[H]
- O2 (MNXM735438; chebi:15379), O2, charge 0, SMILES O=O
- all-trans-4,4'-diapolycopen-4-al (MNXM745537; chebi:138599), C30H38O, charge 0, SMILES CC(C)=C/C=C/C(C)=C/C=C/C(C)=C/C=C/C=C(C)/C=C/C=C(C)/C=C/C=C(\C)C=O
- all-trans-4,4'-diapolycopene-4,4'-dial (MNXM4352; chebi:62450), C30H36O2, charge 0, SMILES C/C(C=O)=C\C=C\C(C)=C\C=C\C(C)=C\C=C\C=C(C)\C=C\C=C(C)\C=C\C=C(/C)C=O
- Acceptor (MNXM8975; keggC:C00028)
- H2O (WATER; mnx:WATER), H2O, charge 0, SMILES [H]O[H]
EC numbers: 1.14.99.44 (diapolycopene oxygenase)

The same reaction in each source database:
- MetaCyc RXN-18989: 4,4'-diapolycopene-4-al + 2 a reduced two electron carrier + 2 dioxygen => 4,4'-diapolycopen-4,4'-dial + 2 an oxidized electron carrier + 3 H2O
- ModelSEED rxn48126: 2 O2 + 2 Donor-H2 + 4,4'-diapolycopene-4-al = 3 H2O + 4,4'-Diapolycopenedial + 2 Acceptor
